Organism: Homo sapiens
Source: Lambert2018, tfcat annot

Members (7):
1. IRF5, MAFF, NFATC1, NFIA, NKX2-5, SP7, TCF4

Category: DNA Binding;DNA-Binding: sequence-specific;TF Gene;TF PPI;Transactivation